A drug group

[Class]
Cardiovascular agent
DG01466  Adrenergic receptor antagonist
DG03180  alpha1 and beta-Adrenergic receptor antagonist
DG03231  Antihypertensive
DG03180  alpha1 and beta-Adrenergic receptor antagonist

This drug group is Amosulalol.
KEGG drug group DG01302

[Members]
D07451  Amosulalol (INN)
D01469  Amosulalol hydrochloride (JP19)  <JP>
